MNXR120996: phcC (gene name)

Reaction: an electron-transfer quinol (MNXM162252) + (+)-dehydrodiconiferyl acid carboxylate (MNXM162511) + H(+) (MNXM1) = (+)-dehydrodiconiferyl acid gem-diol (MNXM163928) + an electron-transfer quinone (MNXM2824)
Mass and charge balanced.

The same reaction in each source database:
- MetaCyc RXN-17551 (phcC (gene name)): (+)-dehydrodiconiferyl acid gem-diol + an electron-transfer quinone => (+)-dehydrodiconiferyl acid carboxylate + an electron-transfer quinol + H+
- ModelSEED rxn46629 (phcC (gene name)): ETR-Quinones + (+)-dehydrodiconiferyl acid gem-diol = H+ + ETR-Quinols + (+)-DCA-CC
